Candidate Homo sapiens genes, from OCR of the figure and alias matching: IH, TH, IL6

Caption: A schematic presentation of interactions between nuclear factor (erythroid-derived 2)-like 2 (Nrf2) and nuclear factor-kappa B (NF-κB) transcription factors. Under stressed conditions, Nrf2 translocates to the nucleus and activates the Nrf2/antioxidant responsive element (ARE) signaling pathway, which assists in the downstream regulation of NF-κB activity and expression of inflammatory genes.
Paper: Characterization and Modulation of Systemic Inflammatory Response to Exhaustive Exercise in Relation to Oxidative Stress. Katsuhiko Suzuki, et al. Antioxidants (Basel). 2020 May;9(5):401. PMC7278761, Figure 3
Pathway figure: Schematic presentation of interactions between nuclear factor (erythroid-derived 2)-like 2 (Nrf2) and nuclear factor-kappa B (NFKB) transcription factors
